Organism: Pseudomonas aeruginosa PAO1
Location: Cytoplasmic

Protein: conserved hypothetical protein (PA5247); also called yaiI